Curated chemical-gene interactions, Comparative Toxicogenomics Database
Organism: Homo sapiens

Effects on cell and tissue processes:
- the compound inhibits the reaction [Amino Acids, Peptides, and Proteins results in increased histamine secretion mediated by immunoglobulin], in Adenoids, Mast Cells (PMID 2425570)

Compound: naxaprostene (MeSH C050548)
